# CISD2
Organism: Homo sapiens

Complexes listed under this subunit:
1. CISD2 x2 [PDB; PDB:4ooa, PDB:3fnv, PDB:4oo7, PDB:7p0p]